Organism: Homo sapiens
Type: enzyme
EC: 3.1.3.48
Location: Cytoplasm
General function: Involved in phosphatase activity
Domains: Y_phosphatase (PF00102)

Reactions
Protein tyrosine phosphate + Water = protein tyrosine + Phosphate (experimental data)

Associated metabolites
Phosphate; Water

Gene Ontology
Biological process: insulin receptor signaling pathway; interferon-gamma-mediated signaling pathway; regulation of interferon-gamma-mediated signaling pathway
Cellular component: nucleoplasm; endoplasmic reticulum
Function: phosphoric ester hydrolase activity; phosphatase activity; hydrolase activity; catalytic activity; phosphoprotein phosphatase activity; protein tyrosine phosphatase activity; hydrolase activity, acting on ester bonds
Molecular function: non-membrane spanning protein tyrosine phosphatase activity; protein tyrosine phosphatase activity
Process: cellular metabolic process; phosphorus metabolic process; phosphate metabolic process; dephosphorylation; protein amino acid dephosphorylation; metabolic process

References
PMID 14702039, PMID 15489334, PMID 19608861, PMID 18669648, PMID 19413330, PMID 2546150, PMID 1731319, PMID 15609043, PMID 11907034

Protein: Tyrosine-protein phosphatase non-receptor type 2 (gene PTPN2, UniProt P17706, HMDBP08934, locus 18p11.3-p11.2); also called T-cell protein-tyrosine phosphatase, TCPTP